ANKLE2 (ankyrin repeat and LEM domain containing 2)
Signalling relations curated in SPIKE. Organism: Homo sapiens.

- Upstream: ATM regulates (effect not stated) ANKLE2 by phosphorylation [Matsuoka 2007, PMID 17525332]
- Interacts with: ZFYVE9 (Y2H) [PMID 15231748]; MAPK13 (Y2H) [PMID 18624398]; ZNF512B (Y2H) [PMID 15231748]